Durot2008_A.Baylyi_ADP1Metabolism (BioModels MODEL1949107276): genome-scale metabolic model of Acinetobacter baylyi ADP1
Publication: PMID 18840283
This is the constraint based model from:
Iterative reconstruction of a global metabolic model of Acinetobacter baylyi ADP1 using high-throughput growth phenotype and gene essentiality d ata.
Durot M et al. BMC Syst Biol. 2008; 2: 85.; pubmed ID: 18840283 ; doi: 10.1186/1752-0509-2-85

The model has 996 reactions, 828 metabolites and 775 genes. Metabolites by compartment: cytoplasm 693, extracellular space 120, periplasmic space 15.

Subsystems (reactions, genes):
- Reactions with no subsystem: 722, 606
- Transport reactions: 153, 157
- Exchange and demand reactions: 121, 0

Biomass reaction overall biomass assembly: 0.003 LPS_W [cytoplasm] + 0.2 RNA_W [cytoplasm] + 0.028 PEPTIDO_W [extracellular space] + 0.032 DNA_W [cytoplasm] + 0.002 TRIACYLGLYCEROL_W [cytoplasm] + 0.041 PL_W [cytoplasm] + 0.032 COFACTOR_W [cytoplasm] + 0.633 PROTEIN_W [cytoplasm] + 0.006 WAX-ESTER_W [cytoplasm] + 0.002 AFATTYACID FREE W [cytoplasm] + 40 h2o [cytoplasm] + 0.021 POLYSACCH FREE W [cytoplasm] + 40 atp [cytoplasm] => 40 phosphate [cytoplasm] + 40 adp [cytoplasm]